Increase,  pigmentation leads to Increase, Incomplete ecdysis
Key event relationship 2749, AOP-Wiki
Upstream event: Increase,  pigmentation
Downstream event: Increase, Incomplete ecdysis

Part of:
- Doda decarboxylase leading to mortality (AOP 466)